Relations of Homo sapiens LINC02899 in Comparative Toxicogenomics Database, through Pathway Commons

LINC02899 is affected by paracetamol [PMID 22230336].